# probable transcriptional regulator (PA3782)

Organism: Pseudomonas aeruginosa PAO1
Location: Cytoplasmic Membrane
General function: regulation of transcription, DNA-templated
Specific function: sequence-specific DNA binding transcription factor activity, sequence-specific DNA binding, DNA binding

## Gene Ontology
Function: sequence-specific DNA binding transcription factor activity; sequence-specific DNA binding; DNA binding
Process: regulation of transcription, DNA-templated